# hsa-miR-7107-3p

Organism: Homo sapiens
Source: miRTarBase
Content: experimentally tested microRNA to target interactions; genes are those of the organism named

Weak evidence from HITS-CLIP, PMID 19536157 (1):
- PALM (paralemmin)

Weak evidence from HITS-CLIP, PMID 23313552 (4):
- ARSK (arylsulfatase family member K)
- ATG9A (autophagy related 9A)
- CYP27C1 (cytochrome P450 family 27 subfamily C member 1)
- GOLGA5 (golgin A5)

Weak evidence from HITS-CLIP, PMID 23824327 (8):
CD28, ELK1, FAHD1, KLHL3, KSR2, NALF2, RBM33, ZMAT4

Weak evidence from HITS-CLIP, PMID 27418678 (3):
- ACTC1 (actin alpha cardiac muscle 1)
- ATAD3C (ATPase family AAA domain containing 3C)
- ATP5PB (ATP synthase peripheral stalk-membrane subunit b)

Weak evidence from PAR-CLIP, PMID 20371350 (2):
- KPNA6 (karyopherin subunit alpha 6)
- RUNX3 (RUNX family transcription factor 3)

Weak evidence from PAR-CLIP, PMID 21572407 (3):
C19orf12, LHFPL2, MAP3K3

Weak evidence from PAR-CLIP, PMID 22100165 (1):
- BCL2L14 (BCL2 like 14)

Weak evidence from PAR-CLIP, PMID 23446348 (2):
RTL8A, ZNF317

Weak evidence from PAR-CLIP, PMID 23592263 (2):
- ETF1 (eukaryotic translation termination factor 1)
- LDB1 (LIM domain binding 1)

Weak evidence from PAR-CLIP, PMID 24398324 (1):
PAGR1

Weak evidence from PAR-CLIP, PMID 26701625 (4):
ZNF704 EHD2 NAB2 CDKN1A

Weak evidence from PAR-CLIP, PMID 27292025 (3):
ACER2 MTRNR2L11 RPS6KL1
